MNXR102458: Aminophospholipid translocase (pe1819Z1845Z9Z12Z15Z), extracellular

Reaction: Phosphatidylethanolamine (18:1(9Z)/18:4(5Z,9Z,12Z,15Z)) (MNXM146216) [side 1] + H(+) (MNXM1) [side 2] + ADP (MNXM40333) [side 2] + phosphate (MNXM9) [side 2] = Phosphatidylethanolamine (18:1(9Z)/18:4(5Z,9Z,12Z,15Z)) (MNXM146216) [side 2] + ATP (MNXM3) [side 2] + H2O (WATER) [side 2]
Mass and charge balanced. Transport between compartments.
Compounds:
- Phosphatidylethanolamine (18:1(9Z)/18:4(5Z,9Z,12Z,15Z)) (MNXM146216; biggM:pe1819Z1845Z9Z12Z15Z)
- H(+) (MNXM1; mnx:PROTON), H, charge 1, SMILES [H+]
- ADP (MNXM40333; chebi:456216), C10H12N5O10P2, charge -3, SMILES NC1=NC=NC2=C1N=CN2[C@@H]1O[C@H](COP(=O)([O-])OP(=O)([O-])[O-])[C@@H](O)[C@H]1O
- phosphate (MNXM9; chebi:43474), HO4P, charge -2, SMILES [H]OP(=O)([O-])[O-]
- ATP (MNXM3; chebi:30616), C10H12N5O13P3, charge -4, SMILES NC1=NC=NC2=C1N=CN2[C@@H]1O[C@H](COP(=O)([O-])OP(=O)([O-])OP(=O)([O-])[O-])[C@@H](O)[C@H]1O
- H2O (WATER; mnx:WATER), H2O, charge 0, SMILES [H]O[H]

The same reaction in each source database:
- BiGG PE1819Z1845Z9Z12Z15Zt (Aminophospholipid translocase (pe1819Z1845Z9Z12Z15Z), extracellular): ADP C10H12N5O10P2 [cytosol] + H+ [cytosol] + Phosphate [cytosol] + Phosphatidylethanolamine (18:1(9Z)/18:4(5Z,9Z,12Z,15Z)) [extracellular] = ATP C10H12N5O13P3 [cytosol] + H2O H2O [cytosol] + Phosphatidylethanolamine (18:1(9Z)/18:4(5Z,9Z,12Z,15Z)) [cytosol]
- ModelSEED rxn34440 (Aminophospholipid translocase (pe1819Z1845Z9Z12Z15Z), extracellular; Aminophospholipid translocase (pe1819Z1845Z9Z12Z15Z); R_PE1819Z1845Z9Z12Z15Zt): H2O [inside] + ATP [inside] + phosphatidylethanolamine (18:1(9Z)/18:4(5Z,9Z,12Z,15Z)) [inside] = ADP [inside] + Phosphate [inside] + H+ [inside] + phosphatidylethanolamine (18:1(9Z)/18:4(5Z,9Z,12Z,15Z)) [outside]
